# 3-Phenylsuccinyl-CoA
KEGG compound C22496

[Reactions]
* Phenylsuccinate + Succinyl-CoA <=> 3-Phenylsuccinyl-CoA + Succinate (R12982, EC 2.8.3.28)
